# Gadoteridol (JAN/USP/INN)
KEGG drug D01137
Also called: ProHance (TN)

Properties
Formula: C17H29N4O7. Gd
Exact mass: 559.1277
Mol weight: 558.68

Efficacy
Diagnostic aid (paramagnetic)

Classification
Anatomical Therapeutic Chemical (ATC) classification > V VARIOUS > V08 CONTRAST MEDIA > V08C MAGNETIC RESONANCE IMAGING CONTRAST MEDIA > V08CA Paramagnetic contrast media > V08CA04 Gadoteridol
Therapeutic category of drugs in Japan > 7  Agents not mainly for therapeutic purpose > 72  Intracorporeal diagnostic agents > 729  Miscellaneous > 7290  Miscellaneous

Comment
Therapeutic category: 7290
ATC code: V08CA04
Product: D01137<JP/US>

Cross-references
CAS: 120066-54-8
PubChem: 7848200
LigandBox: D01137
